# Holt-Oram syndrome
KEGG disease H00433
Category: Congenital malformation

Holt-Oram syndrome (HOS) is an autosomal-dominant disorder characterized by bilateral forelimb anomalies and congenital heart diseases. All patients with HOS have abnormal carpal bones and about 85% to 95% develop cardiac malformation including atrial septal defect and ventricular septal defect. The disease is caused by mutations of the T-box transcription factor TBX5.

[Genes]
  TBX5 (T-box transcription factor 5)

[Parent group]
  Heart-hand syndrome

[Classification]
  Human diseases in ICD-11 classification > 20 Developmental anomalies > Multiple developmental anomalies or syndromes > LD2F  Syndromes with multiple structural anomalies, without predominant body system involvement

[Cross-references]
  ICD-11: LD2F.1Y
  MeSH: C535326
  OMIM: 142900

[References]
  Huang T. Current advances in Holt-Oram syndrome. Curr Opin Pediatr 14:691-5 (2002) doi:10.1097/00008480-200212000-00008
  Mori AD and Bruneau BG. TBX5 mutations and congenital heart disease: Holt-Oram syndrome revealed. Curr Opin Cardiol 19:211-5 (2004) doi:10.1097/00001573-200405000-00004
  Packham EA and Brook JD. T-box genes in human disorders. Hum Mol Genet 12 Spec No 1:R37-44 (2003) doi:10.1093/hmg/ddg077
